Causal activity model. Organism: Mus musculus.

1. activity of Naglu [PMID 15649123]
   is causally upstream of or within heparan sulfate proteoglycan metabolic process [PMID 15649123]

Gene products: Naglu

Model: Naglu mouse PMID:15649123